Pathway: glycolysis
Organism: Trichodesmium erythraeum (strain IMS101)

Class: Carbohydrate degradation

Sub-pathway: D-glyceraldehyde 3-phosphate from glycerone phosphate
Step 1 of 1: Triosephosphate isomerase, gene tpiA (Tery_1380), UniProt Q115Y7, EC 5.3.1.1
  D-glyceraldehyde 3-phosphate = dihydroxyacetone phosphate [RHEA:18585]
  Location: Cytoplasm
  Function: Involved in the gluconeogenesis. Catalyzes stereospecifically the conversion of dihydroxyacetone phosphate (DHAP) to D-glyceraldehyde-3-phosphate (G3P).
  Evidence for the pathway: by sequence model

Sub-pathway: pyruvate from D-glyceraldehyde 3-phosphate
Step 2 of 5: Phosphoglycerate kinase, gene pgk (Tery_3376), UniProt Q10Z46, EC 2.7.2.3
  (2R)-3-phosphoglycerate + ATP = (2R)-3-phospho-glyceroyl phosphate + ADP [RHEA:14801]
  Location: Cytoplasm
  Evidence for the pathway: by sequence model
Step 3 of 5: 2,3-bisphosphoglycerate-independent phosphoglycerate mutase, gene gpmI (Tery_1011), UniProt Q117D6, EC 5.4.2.12
  (2R)-2-phosphoglycerate = (2R)-3-phosphoglycerate [RHEA:15901]
  Cofactors: Mn(2+)
  Evidence for the pathway: by sequence model
Step 4 of 5: Enolase, gene eno (Tery_2793), UniProt Q110V4, EC 4.2.1.11
  (2R)-2-phosphoglycerate = phosphoenolpyruvate + H2O [RHEA:10164]
  Cofactors: Mg(2+)
  Location: Cytoplasm. Secreted. Cell surface
  Function: Catalyzes the reversible conversion of 2-phosphoglycerate (2-PG) into phosphoenolpyruvate (PEP). It is essential for the degradation of carbohydrates via glycolysis.
  Evidence for the pathway: by sequence model
